Overall structure and signal transduction functions of programmed death-1 ligand 1
Programmed Death-1 Ligand 1 Domain Organization, Signaling Motifs, and Interactors in Cancer Immunotherapy. David Escors, et al. Cancers (Basel). 2025 May;17(10). PMC12110588, F1

Overall structure and signal transduction functions of programmed death-1 ligand 1. Schematic representation of the molecular organization of PD-L1 in the cell membrane. The reverse signaling activating the PI3K/AKT/mTOR pathway and counteracting apoptosis are indicated. The blue line shows inhibitory relationship between PD-L1 reverse signaling and induction of apoptotic pathways. Red arrows show the activating relationships between the indicated proteins. Ig V and Ig C indicate immunoglobulin-like variable and conserved sequence motifs. TM, transmembrane domain; ICD, intracellular cytoplasmic domain; PI3K, phosphatidylinositol 3-kinase; AKT, AKR mouse T cell lymphoma; and mTOR, molecular target of rapamycin

Candidate Homo sapiens genes, from OCR of the figure and alias matching: PIK3CA, PIK3CB, PIK3CD, PIK3CG, PIK3R3, PIK3R4, PIK3R5, PIK3R6, PIK3R1, PIK3R2, AKT1, AKT2, AKT3, CD274, GNPTAB, MTOR
